Pathway figure: Wnt/Beta-catenin signaling pathway in the tumor microenvironment of hepatocellular carcinoma
Paper: The Wnt/β-catenin signaling pathway in the tumor microenvironment of hepatocellular carcinoma. Kaiting Wang, et al. Cancer Biol Med. 2022 Mar 15;19(3):305-318. PMC8958883, F2

Caption: Pleiotropic roles of Wnt/β-catenin signaling in tumor immunity in hepatocellular carcinoma (HCC). Wnt signaling regulates many features of components in the tumor microenvironment. Activation of Wnt signaling in HCC cells can induce endothelial cell proliferation and capillary-like network formation through regulation of angiogenic factors. Due to decreased levels of chemokines, CCL4 and IL-10, recruitment of dendritic cells is defective. Endogenous β-catenin activation of tumor cells can also result in resistance to effector/memory T cells and regulation of liver NKT cell activation. The hepatic tumor cells stimulate M2 macrophage polarization by activation of the canonical Wnt/β-catenin signaling pathway. In turn, Wnt ligands secreted from macrophage can activate the Wnt signaling pathway in tumor cells to promote malignancy, and in hepatic progenitor cells to promote specification to hepatocytes. It can also drive protumoral activation and cancer stem cell self-renewal.
